Caption: Biosynthetic pathway of coumarins in C. salicifolius. PAL, phenylalanine ammonia lyase; TAL, tyrosine ammonia lyase; C3H, cinnamate 3-hydroxylase; C4H, cinnamate 4-hydroxylase; OMT, O-methyltransferase; 2GT, 2-coumarate O-β-glucosyltransferse; 3CL, 3-coumarate CoA ligase; 4CL, 4-coumarate CoA ligase; F6’H, feruloyl-CoA 6’-hydroxylase; C2’H, cinnamate 2’-hydroxylase; COSY, coumarin synthase; S8H, scopoletin 8-hydroxylase. The coumarins highlighted in red are the coumarins of C. salicifolius that have been analyzed in the manuscript. The cinnamic acids highlighted in yellow are the cinnamic acids of C. salicifolius that have been analyzed in the manuscript. Black arrows indicate single direct reaction, while dashed black arrows represent unauthenticated steps
Paper: Analysis and identification of coumarins in different parts of Chimonanthus salicifolius and biosynthetic pathways prediction. Yu Jiang, et al. Front Plant Sci. 2025;16(NA). PMC12583175, F5
Pathway figure: Biosynthetic pathway of coumarins in C
